Organism: Homo sapiens
Source: HGNC, mainclass

Members (4):
AGO1, AGO2, AGO3, AGO4

Category: Argonaute RISC component family